RHEA:20361: 4-hydroxy-3-polyprenylbenzoate 5-hydroxylase

Enzyme classification: EC 1.14.15.45, 4-hydroxy-3-polyprenylbenzoate 5-hydroxylase
Equation: 4-hydroxy-3-(all-trans-hexaprenyl)benzoate + 2 reduced [2Fe-2S]-[ferredoxin] + O2 + 2 H(+) = 3,4-dihydroxy-5-(all-trans-hexaprenyl)benzoate + 2 oxidized [2Fe-2S]-[ferredoxin] + H2O
Left side:
- 4-hydroxy-3-(all-trans-hexaprenyl)benzoate [4-hydroxy-3-all-trans-hexaprenylbenzoate]: CHEBI:84492; formula C37H53O3, charge -1; SMILES CC(C)=CCC/C(C)=C/CC/C(C)=C/CC/C(C)=C/CC/C(C)=C/CC/C(C)=C/Cc1cc(C(=O)[O-])ccc1O
- O2 [dioxygen]: CHEBI:15379; formula O2, charge 0; SMILES O=O
- 2 x reduced [2Fe-2S]-[ferredoxin]: GENERIC:10001; reactive part [2Fe-2S](1+) (CHEBI:33738)
- 2 x H(+) [hydron]: CHEBI:15378; formula H, charge 1; SMILES [H+]
Right side:
- 3,4-dihydroxy-5-(all-trans-hexaprenyl)benzoate [3-hexaprenyl-4,5-dihydroxybenzoate]: CHEBI:58373; formula C37H53O4, charge -1; SMILES CC(C)=CCC/C(C)=C/CC/C(C)=C/CC/C(C)=C/CC/C(C)=C/CC/C(C)=C/Cc1cc(C(=O)[O-])cc(O)c1O
- H2O [water]: CHEBI:15377; formula H2O, charge 0; SMILES O
- 2 x oxidized [2Fe-2S]-[ferredoxin]: GENERIC:10000; reactive part [2Fe-2S](2+) (CHEBI:33737)
Reaction SMILES (left to right): CC(C)=CCC/C(C)=C/CC/C(C)=C/CC/C(C)=C/CC/C(C)=C/CC/C(C)=C/CC1=CC(C(=O)[O-])=CC=C1O.S1[Fe]S[Fe+]1.S1[Fe]S[Fe+]1.O=O.[H+].[H+]>>CC(C)=CCC/C(C)=C/CC/C(C)=C/CC/C(C)=C/CC/C(C)=C/CC/C(C)=C/CC1=CC(C(=O)[O-])=CC(O)=C1O.S1[Fe+]S[Fe+]1.S1[Fe+]S[Fe+]1.[H]O[H]
Status: approved, chemically balanced.
Gene Ontology function: GO:0106364 4-hydroxy-3-all-trans-polyprenylbenzoate oxygenase activity
Cross-references: MetaCyc RXN3O-58; KEGG R06865
Specific form of: a 4-hydroxy-3-(all-trans-polyprenyl)benzoate + 2 reduced [2Fe-2S]-[ferredoxin] + O2 + 2 H(+) = a 3,4-dihydroxy-5-(all-trans-polyprenyl)benzoate + 2 oxidized [2Fe-2S]-[ferredoxin] + H2O (RHEA:81195)

Enzymes curated in Swiss-Prot (1 proteins, 1 organisms):
- Saccharomyces cerevisiae (strain ATCC 204508 / S288c) (Baker's yeast): COQ6, Ubiquinone biosynthesis monooxygenase COQ6, mitochondrial (P53318; experimental; PMID:21944752)

Literature: PMID:26260787, PMID:21944752
